Left side:
- 3-oxo-(17Z,20Z,23Z,26Z)-dotriacontatetraenoyl-CoA [(17Z,20Z,23Z,26Z)-3-oxodotriacontatetraenoyl-CoA(4−)]: CHEBI:74288; formula C53H84N7O18P3S, charge -4; SMILES CCCCC/C=C\C/C=C\C/C=C\C/C=C\CCCCCCCCCCCCCC(=O)CC(=O)SCCNC(=O)CCNC(=O)[C@H](O)C(C)(C)COP(=O)([O-])OP(=O)([O-])OC[C@H]1O[C@@H](n2cnc3c(N)ncnc32)[C@H](O)[C@@H]1OP(=O)([O-])[O-]
- NADPH [NADPH(4−)]: CHEBI:57783; formula C21H26N7O17P3, charge -4; SMILES NC(=O)C1=CN([C@@H]2O[C@H](COP(=O)([O-])OP(=O)([O-])OC[C@H]3O[C@@H](n4cnc5c(N)ncnc54)[C@H](OP(=O)([O-])[O-])[C@@H]3O)[C@@H](O)[C@H]2O)C=CC1
- H(+) [hydron]: CHEBI:15378; formula H, charge 1; SMILES [H+]
Right side:
- (3R)-hydroxy-(17Z,20Z,23Z,26Z)-dotriacontatetraenoyl-CoA [(3R,17Z,20Z,23Z,26Z)-3-hydroxydotriacontatetraenoyl-CoA(4−)]: CHEBI:76432; formula C53H86N7O18P3S, charge -4; SMILES CCCCC/C=C\C/C=C\C/C=C\C/C=C\CCCCCCCCCCCCC[C@@H](O)CC(=O)SCCNC(=O)CCNC(=O)[C@H](O)C(C)(C)COP(=O)([O-])OP(=O)([O-])OC[C@H]1O[C@@H](n2cnc3c(N)ncnc32)[C@H](O)[C@@H]1OP(=O)([O-])[O-]
- NADP(+) [NADP(3−)]: CHEBI:58349; formula C21H25N7O17P3, charge -3; SMILES NC(=O)c1ccc[n+]([C@@H]2O[C@H](COP(=O)([O-])OP(=O)([O-])OC[C@H]3O[C@@H](n4cnc5c(N)ncnc54)[C@H](OP(=O)([O-])[O-])[C@@H]3O)[C@@H](O)[C@H]2O)c1
Reaction SMILES (left to right): CCCCC/C=C\C/C=C\C/C=C\C/C=C\CCCCCCCCCCCCCC(=O)CC(=O)SCCNC(=O)CCNC(=O)[C@H](O)C(C)(C)COP(=O)([O-])OP(=O)([O-])OC[C@H]1O[C@@H](N2C=NC3=C2N=CN=C3N)[C@H](O)[C@@H]1OP(=O)([O-])[O-].NC(=O)C1=CN([C@@H]2O[C@H](COP(=O)([O-])OP(=O)([O-])OC[C@H]3O[C@@H](N4C=NC5=C4N=CN=C5N)[C@H](OP(=O)([O-])[O-])[C@@H]3O)[C@@H](O)[C@H]2O)C=CC1.[H+]>>CCCCC/C=C\C/C=C\C/C=C\C/C=C\CCCCCCCCCCCCC[C@@H](O)CC(=O)SCCNC(=O)CCNC(=O)[C@H](O)C(C)(C)COP(=O)([O-])OP(=O)([O-])OC[C@H]1O[C@@H](N2C=NC3=C2N=CN=C3N)[C@H](O)[C@@H]1OP(=O)([O-])[O-].NC(=O)C1=CC=C[N+]([C@@H]2O[C@H](COP(=O)([O-])OP(=O)([O-])OC[C@H]3O[C@@H](N4C=NC5=C4N=CN=C5N)[C@H](OP(=O)([O-])[O-])[C@@H]3O)[C@@H](O)[C@H]2O)=C1
Status: approved, chemically balanced.

Literature: PMID:12482854

These participants make up RHEA:39383: 3-oxo-(17Z,20Z,23Z,26Z)-dotriacontatetraenoyl-CoA + NADPH + H(+) = (3R)-hydroxy-(17Z,20Z,23Z,26Z)-dotriacontatetraenoyl-CoA + NADP(+)
Gene Ontology function: GO:0018454 acetoacetyl-CoA reductase activity
Specific form of: a very-long-chain (3R)-3-hydroxyacyl-CoA + NADP(+) = a very-long-chain 3-oxoacyl-CoA + NADPH + H(+) (RHEA:48680)
